Signaling pathways deregulated in HPV-associated HNSCC
Genomic Landscape of Human Papillomavirus–Associated Cancers. Maria Rusan, et al. Clin Cancer Res. ;21(9):2009-2019. PMC4417456, F4

Signaling pathways deregulated in HPV-associated HNSCC. Red boxes highlight the most frequently altered components. Pathway alterations include homozygous deletions, focal amplifications and somatic mutations. Data is based on results from TCGA () and Seiwert and colleagues ().

Candidate Homo sapiens genes, from OCR of the figure and alias matching: EPHA2, FGFR3, FGFR2, EGFR, ERBB2, DDR2, HLA-A, HLA-B, LTBR, B2M, PTEN, FADD, BIRC2, TP63, CASP8, TRAF3, CCND1, CDKN2A, E2F1, RB1, MYC, TP53
